D-galactonate degradation

Organism: Escherichia coli K-12 MG1655
Source: EcoCyc 27.1

Identifier: GALACTCAT-PWY
Synonyms: D-galactonate catabolism
Pathway class: Aldonic Acid Degradation
Linked pathways: D-glyceraldehyde 3-phosphate -> glycolysis I (from glucose 6-phosphate); pyruvate -> glycolysis I (from glucose 6-phosphate); D-galactonate -> D-galactonate:H+ symporter
Evidence: experimental
References: PMID 324806, 211976

Summary:
D-galactonate can serve as the sole source of carbon and energy for E. coli [PMID 324806]. The initial step in the degradation of D-galactonate is dehydration to 2-dehydro-3-deoxy-D-galactonate by D-galactonate dehydratase. Subsequent phosphorylation by 2-dehydro-3-deoxygalactonate kinase and aldol cleavage by 2-oxo-3-deoxygalactonate 6-phosphate aldolase produce pyruvate and D-glyceraldehyde-3-phosphate, which enter central metabolism.

Review: Mandrand-Berthelot, M.-A., Condemine G., and Hugouvieux-Cotte-Pattat, N., EcoSal Module 3.4.2

Reaction steps:
1. D-galactonate => H2O + 2-dehydro-3-deoxy-D-galactonate (EC 4.2.1.140, 4.2.1.6; GALACTONDEHYDRAT-RXN)
   enzyme: D-galactonate dehydratase, encoded by dgoD (b4478); Km D-galactonate 1500 µM; kcat D-galactonate 3.5 /s; evidence: experimental, PMID 324806, 211976, 7855594
2. 2-dehydro-3-deoxy-D-galactonate + ATP => H+ + 2-dehydro-3-deoxy-D-galactonate 6-phosphate + ADP (EC 2.7.1.178, 2.7.1.58; DEHYDDEOXGALACTKIN-RXN)
   enzyme: 2-dehydro-3-deoxygalactonokinase, encoded by dgoK (b3693); evidence: experimental, PMID 324806, 211976
3. 2-dehydro-3-deoxy-D-galactonate 6-phosphate <=> D-glyceraldehyde 3-phosphate + pyruvate (EC 4.1.2.55, 4.1.2.21; DEHYDDEOXPHOSGALACT-ALDOL-RXN)
   enzyme: 2-dehydro-3-deoxy-6-phosphogalactonate aldolase, encoded by dgoA (b4477); Km D-erythrose 4-phosphate 570 µM, 2-dehydro-3-deoxy-D-galactonate 6-phosphate 200 µM; kcat D-erythrose 4-phosphate 0.94 /s, 2-dehydro-3-deoxy-D-galactonate 6-phosphate 4 /s; evidence: experimental, PMID 17981470, 15174841, 324806, 211976, 17451239. Note: The Km of the wild-type enzyme for D-erythrose 4-phosphate is 570 µM; evolved enzymes with lower Km and higher Kcat have been generated [PMID 15174841, 17451239].

Genes (3): dgoD, dgoK, dgoA
